Caption: Proposed biosynthetic pathway for ilicicolin H and ilicicolin J.
Paper: Heterologous Expression of Ilicicolin H Biosynthetic Gene Cluster and Production of a New Potent Antifungal Reagent, Ilicicolin J. Xiaojing Lin, et al. Molecules. 2019 Jun;24(12):2267. PMC6631495, F4
Pathway figure: Proposed biosynthetic pathway for ilicicolin H and ilicicolin J
